Fatty Acid Derivative Biosynthesis

ModelSEED biochemistry holds 39 reactions in this class.

Broader classes: Secondary Metabolite Biosynthesis

Narrower classes: Divinyl Ether Biosynthesis

Pathways whose reactions all fall in this class (7):
- 9-lipoxygenase and 9-allene oxide synthase pathway (5 reactions)
- 9-lipoxygenase and 9-hydroperoxide lyase pathway (6 reactions)
- divinyl ether biosynthesis I (4 reactions)
- divinyl ether biosynthesis II (2 reactions)
- jasmonic acid biosynthesis (19 reactions)
- superpathway of lipoxygenase (21 reactions)
- traumatin and (Z)-3-hexen-1-yl acetate biosynthesis (9 reactions)